Reaction: scopoletin (MNXM3357) + CoA (MNXM727276) = CPD4FS-4 (MNXM507087)
Not balanced or not checked.
Compounds:
- scopoletin (MNXM3357; chebi:17488), C10H8O4, charge 0, SMILES COC1=C(O)C=C2OC(=O)C=CC2=C1
- CoA (MNXM727276; chebi:57287), C21H32N7O16P3S, charge -4, SMILES CC(C)(COP(=O)([O-])OP(=O)([O-])OC[C@H]1O[C@@H](N2C=NC3=C2N=CN=C3N)[C@H](O)[C@@H]1OP(=O)([O-])[O-])[C@@H](O)C(=O)NCCC(=O)NCCS
- CPD4FS-4 (MNXM507087; seedM:cpd28856)

The same reaction in each source database:
- ModelSEED: CPD4FS-4 = CoA + 4 H+ + Scopoletin

Names: RXN4FS-6.c

Source identifiers: ModelSEED rxn28849
MetaNetX MNXR178566
